MNXR154820: ATP synthase

Reaction: 467 PMF [side 1] + 100 H(+) [side 2] + 100 ADP [side 2] + 100 phosphate [side 2] = 467 PMF [side 2] + 100 ATP [side 2] + 100 H2O [side 2]
Mass and charge balanced. Transport between compartments.
Compounds:
- PMF (MNXM01; mnx:PMF), H, charge 1, SMILES [H+]
- H(+) (MNXM1; mnx:PROTON), H, charge 1, SMILES [H+]
- ADP (MNXM40333; chebi:456216), C10H12N5O10P2, charge -3, SMILES NC1=NC=NC2=C1N=CN2[C@@H]1O[C@H](COP(=O)([O-])OP(=O)([O-])[O-])[C@@H](O)[C@H]1O
- phosphate (MNXM9; chebi:43474), HO4P, charge -2, SMILES [H]OP(=O)([O-])[O-]
- ATP (MNXM3; chebi:30616), C10H12N5O13P3, charge -4, SMILES NC1=NC=NC2=C1N=CN2[C@@H]1O[C@H](COP(=O)([O-])OP(=O)([O-])OP(=O)([O-])[O-])[C@@H](O)[C@H]1O
- H2O (WATER; mnx:WATER), H2O, charge 0, SMILES [H]O[H]

The same reaction in each source database:
- BiGG ATPS_h (ATP synthase): ATP C10H12N5O13P3 [chloroplast] + 3.67 H+ [chloroplast] + H2O H2O [chloroplast] = 4.67 H+ [u] + ADP C10H12N5O10P2 [chloroplast] + Phosphate [chloroplast]
